Pelargonidin 3-O-(6-O-malonyl-beta-D-glucoside) (cpd09273) in ModelSEED biochemistry

formula C24H21O13, charge -1, mass 516.0; SMILES O=C([O-])CC(=O)OC[C@H]1O[C@@H](Oc2cc3c([O-])cc(O)cc3[o+]c2-c2ccc(O)cc2)[C@H](O)[C@@H](O)[C@@H]1O; InChIKey XLZUBCUKXQFBKB-JZWLZXDTSA-M

Synonyms: pelargonidin-3-O-(6"-O-malonyl-beta-D-glucoside); pelargonidin-3-O-(6-O-malonyl-beta-D-glucoside)

KEGG C12642; MetaCyc CPD-7149

Formed in:
- Malonyl-CoA + Pelargonidin 3-glucoside <=> CoA + Pelargonidin 3-O-(6-O-malonyl-beta-D-glucoside) (rxn04616, EC 2.3.1.171)
Consumed in:
- Malonyl-CoA + Pelargonidin 3-O-(6-O-malonyl-beta-D-glucoside) <=> CoA + Pelargonidin 3-O-3'',6''-O-dimalonylglucoside (rxn07674, EC 2.3.1.-)